High-throughput cluster 250
Organism: Saccharomyces cerevisiae S288C
Source: YHTP2008, clusters from affinity purification and mass spectrometry

Subunits:
1. CEG1
2. CET1

Related known complex: mRNA guanylyl transferase (capping complex)